MNXR99219: Fatty-acyl-CoA elongation (n-C18:3CoA)

Reaction: (8Z,11Z,14Z)-eicosatrienoyl-CoA + CO2 + 2 NADP(+) + CoA + H2O = (6Z,9Z,12Z)-octadecatrienoyl-CoA + malonyl-CoA + 3 H(+) + 2 NADPH
Mass and charge balanced.
Compounds:
- (8Z,11Z,14Z)-eicosatrienoyl-CoA (MNXM1104037; chebi:74264), C41H64N7O17P3S, charge -4, SMILES CCCCC/C=C\C/C=C\C/C=C\CCCCCCC(=O)SCCNC(=O)CCNC(=O)[C@H](O)C(C)(C)COP(=O)([O-])OP(=O)([O-])OC[C@H]1O[C@@H](N2C=NC3=C2N=CN=C3N)[C@H](O)[C@@H]1OP(=O)([O-])[O-]
- CO2 (MNXM13; chebi:16526), CO2, charge 0, SMILES O=C=O
- NADP(+) (MNXM5; chebi:58349), C21H25N7O17P3, charge -3, SMILES NC(=O)C1=CC=C[N+]([C@@H]2O[C@H](COP(=O)([O-])OP(=O)([O-])OC[C@H]3O[C@@H](N4C=NC5=C4N=CN=C5N)[C@H](OP(=O)([O-])[O-])[C@@H]3O)[C@@H](O)[C@H]2O)=C1
- CoA (MNXM727276; chebi:57287), C21H32N7O16P3S, charge -4, SMILES CC(C)(COP(=O)([O-])OP(=O)([O-])OC[C@H]1O[C@@H](N2C=NC3=C2N=CN=C3N)[C@H](O)[C@@H]1OP(=O)([O-])[O-])[C@@H](O)C(=O)NCCC(=O)NCCS
- H2O (WATER; mnx:WATER), H2O, charge 0, SMILES [H]O[H]
- (6Z,9Z,12Z)-octadecatrienoyl-CoA (MNXM1104071; chebi:57363), C39H60N7O17P3S, charge -4, SMILES CCCCC/C=C\C/C=C\C/C=C\CCCCC(=O)SCCNC(=O)CCNC(=O)[C@H](O)C(C)(C)COP(=O)([O-])OP(=O)([O-])OC[C@H]1O[C@@H](N2C=NC3=C2N=CN=C3N)[C@H](O)[C@@H]1OP(=O)([O-])[O-]
- malonyl-CoA (MNXM1106093; chebi:57384), C24H33N7O19P3S, charge -5, SMILES CC(C)(COP(=O)([O-])OP(=O)([O-])OC[C@H]1O[C@@H](N2C=NC3=C2N=CN=C3N)[C@H](O)[C@@H]1OP(=O)([O-])[O-])[C@@H](O)C(=O)NCCC(=O)NCCSC(=O)CC(=O)[O-]
- H(+) (MNXM1; mnx:PROTON), H, charge 1, SMILES [H+]
- NADPH (MNXM738702; chebi:57783), C21H26N7O17P3, charge -4, SMILES NC(=O)C1=CN([C@@H]2O[C@H](COP(=O)([O-])OP(=O)([O-])OC[C@H]3O[C@@H](N4C=NC5=C4N=CN=C5N)[C@H](OP(=O)([O-])[O-])[C@@H]3O)[C@@H](O)[C@H]2O)C=CC1

The same reaction in each source database:
- BiGG FAEL183_cho (Fatty-acyl-CoA elongation (n-C18:3CoA)): CO2 CO2 + Coenzyme A + H2O H2O + 2 Nicotinamide adenine dinucleotide phosphate + Dihomo-gamma-linolenyl coenzyme A = 3 H+ + Malonyl CoA C24H33N7O19P3S + 2 Nicotinamide adenine dinucleotide phosphate - reduced + Gamma-linolenoyl-CoA
